Class IA PI3Kinase Regulatory Subunit, p85A, Mediates Mast Cell Development through Regulation of Growth and Survival Related Genes
Class IA PI3Kinase Regulatory Subunit, p85α, Mediates Mast Cell Development through Regulation of Growth and Survival Related Genes. Subha Krishnan, et al. PLoS One. 2012;7(1):e28979. PMC3251560, F9

Altered genes in p85α−/− cells after SCF stimulation were analyzed by IPA software to analyze their closely associated gene network. Significantly altered cell cycle related genes in p85α−/− MCp's in response to SCF stimulation were indicated.

Candidate Homo sapiens genes, from OCR of the figure and alias matching: SURF2, ASB5, MAX, SRF, PSME4, ITGAD, MYOG, GPR21, WDR20, TRPS1, PROCA1
